Organism: Homo sapiens

Regulation collected from pathway and interaction resources:
1. PTGES complex acts on [this gene product] [CellChatDB, CellPhoneDB; PMID 21508345, 34949672]
2. PTGES2 complex acts on [this gene product] [CellChatDB, CellPhoneDB; PMID 21508345, 34949672]
3. PTGES3 complex acts on [this gene product] [CellChatDB, CellPhoneDB; PMID 21508345, 34949672]
4. Signalling regulators without a cited paper, each activates [this gene product]: GPALPP1, IL32, PTGS2 [Wang]
5. IRX1 (Iroquois-class homeodomain protein IRX-1) represses transcription of [this gene product] [GOA, SIGNOR; PMID 20440264]
6. 5280360 acts on [this gene product] [Guide2Pharma; PMID 10634944, 11999132, 16604093]
7. 5280363 acts on [this gene product] [Guide2Pharma; PMID 10634944, 11999132]
8. 448457 acts on [this gene product] [Guide2Pharma; PMID 11999132]
9. 5280723 acts on [this gene product] [Guide2Pharma; PMID 11999132]
10. 5282411 acts on [this gene product] [Guide2Pharma; PMID 11999132]

Intercellular roles and location: cell surface, extracellular, plasma membrane, plasma membrane transmembrane, receptor, transmembrane

Target: PTGER1
Identifier: P34995
Protein name: Prostaglandin E2 receptor EP1 subtype